Pathway figure: Cytosolic delivery of the immunological adjuvant Poly I:C and cytotoxic drug crystals via a carrier-free strategy significantly amplifies immune response
Paper: Cytosolic delivery of the immunological adjuvant Poly I:C and cytotoxic drug crystals via a carrier-free strategy significantly amplifies immune response. Xiaoqing Du, et al. Acta Pharm Sin B. 2021 Oct;11(10):3272-3285. PMC8546930, S1

Caption: Illustration of the targeted co-delivery of the immunological adjuvant Poly I:C and cytotoxic drug nanorods for immunochemotherapy by using a strategy of drug-delivering-drug (DDD). (I) Preparation of MA-PNRplex by loading Poly I:C on paclitaxel (PTX) nanorods (PNRs), followed by MA coating. Purposed mechanism: (II) after intravenous injection, (III) MA-PNRplex is internalized via cavesomes, a pathway bypassing endo-lysosomes, (IV) continue releasing of PTX while rapidly release Poly I:C, (V) Poly I:C promotes the secretion of chemokines and cytokines through RIG-I pathway and recruits immune cells to poison the cancer cells; and subsequently, the cumulative release of PTX generates additional toxicity to the cancer cells, eventually achieving chemoimmunotherapy.
